Pathway figure: Effect of CO on cellular inflammation pathways
Paper: PMC5866434
Text mining of the figure suggests these Homo sapiens genes: TLR4, NLRP3, VIL1
